MNXR139858: reaction in the MetaNetX namespace

Reaction: 1-epi-Valienol 7-phosphate (MNXM163086) = valienone 7-phosphate (MNXM9225)
Not balanced or not checked.
Compounds:
- 1-epi-Valienol 7-phosphate (MNXM163086; keggC:C21205), C7H13O8P, charge 0, SMILES O=P(O)(O)OCC1=C[C@@H](O)[C@H](O)[C@@H](O)[C@@H]1O
- valienone 7-phosphate (MNXM9225; chebi:111522), C7H9O8P, charge -2, SMILES O=C1C=C(COP(=O)([O-])[O-])[C@@H](O)[C@H](O)[C@H]1O

The same reaction in each source database:
- KEGG R11235: Valienone 7-phosphate <=> 1-epi-Valienol 7-phosphate
